Lipids FattyAcidSynthesis in Plasmodium falciparum
Subsystem of Plata2010_P_falciparum_iTH366 (BioModels MODEL1007060000), a genome-scale metabolic model of Plasmodium falciparum. It holds 98 reactions and 33 genes.

1. acetyl-CoA_C-acyltransferase (KAT1), EC 2.3.1.16
   Acetoacetyl CoA + CoA → 2 Acetyl CoA  (cytosol)
   Genes: PF14_0484

2. acetyl-CoA_C-acyltransferase (KAT2), EC 2.3.1.16
   3 Oxohexanoyl CoA + CoA → Acetyl CoA + Butanoyl CoA  (cytosol)
   Genes: PF14_0484

3. acetyl-CoA_C-acyltransferase (KAT3), EC 2.3.1.16
   3 Oxooctanoyl CoA + CoA → Acetyl CoA + Hexanoyl CoA n C60CoA  (cytosol)
   Genes: PF14_0484

4. acetyl-CoA_C-acyltransferase (KAT4), EC 2.3.1.16
   3 Oxodecanoyl CoA + CoA → Acetyl CoA + Octanoyl CoA n C80CoA  (cytosol)
   Genes: PF14_0484

5. acetyl-CoA_C-acyltransferase (KAT5), EC 2.3.1.16
   3 Oxododecanoyl CoA + CoA → Acetyl CoA + Decanoyl CoA n C100CoA  (cytosol)
   Genes: PF14_0484

6. acetyl-CoA_C-acyltransferase (KAT6), EC 2.3.1.16
   3 Oxotetradecanoyl CoA + CoA → Acetyl CoA + Dodecanoyl CoA n C120CoA  (cytosol)
   Genes: PF14_0484

7. acetyl-CoA_C-acyltransferase (KAT7), EC 2.3.1.16
   3 Oxohexadecanoyl CoA + CoA → Acetyl CoA + Tetradecanoyl CoA n C140CoA  (cytosol)
   Genes: PF14_0484

8. acetyl-CoA_C-acyltransferase (KAT8), EC 2.3.1.16
   3 Oxooctadecanoyl CoA + CoA → Acetyl CoA + Palmitoyl CoA n C160CoA  (cytosol)
   Genes: PF14_0484

9. carbonate_dehydratase (HCO3E), EC 4.2.1.1
   CO2_CO2 + H2O_H2O ⇌ H_H + Bicarbonate_CHO3  (cytosol)
   Genes: PF11_0410

10. glycerol-3-phosphate dehydrogenase (NAD+) (G3PD1ir), EC 1.1.1.8
   Dihydroxyacetone phosphate + H_H + Nicotinamide adenine dinucleotide reduced → Glycerol 3 phosphate + NAD+  (cytosol)
   Genes: PFL0780w

11. pyruvate_kinase (PYK), EC 2.7.1.40
   ADP_C10H12N5O10P2 + H_H + Phosphoenolpyruvate_C3H2O6P → ATP_C10H12N5O13P3 + Pyruvate_C3H3O3  (cytosol)

12. glycerol-3-phosphate dehydrogenase (NAD+) (G3PD1ir_ap), EC 1.1.1.8
   Dihydroxyacetone phosphate + H_H + Nicotinamide adenine dinucleotide reduced → Glycerol 3 phosphate + NAD+  (apicoplast)
   Genes: PF11_0157

13. glycerol-3-phosphate_O-acyltransferase (G3PAT120_ap), EC 2.3.1.15
   Dodecanoyl ACP n C120ACP + Glycerol 3 phosphate → 1 dodecanoyl sn glycerol 3 phosphate + acyl carrier protein  (apicoplast)
   Genes: (PF13_0100) or (PFL0620c)

14. 1-acylglycerol-3-phosphate_O-acyltransferase (AGPAT120_ap), EC 2.3.1.51
   1 dodecanoyl sn glycerol 3 phosphate + Dodecanoyl ACP n C120ACP → acyl carrier protein + 1 2 didodecanoyl sn glycerol 3 phosphate  (apicoplast)
   Genes: PF14_0421

15. [acyl-carrier-protein]_S-malonyltransferase (MCOATA_ap), EC 2.3.1.39
   acyl carrier protein + Malonyl CoA ⇌ CoA + Malonyl acyl carrier protein  (apicoplast)
   Genes: PF13_0066

16. beta-ketoacyl-acyl-carrier-protein synthase I (3OAS100_ap), EC 2.3.1.41
   H_H + Malonyl acyl carrier protein + Octanoyl ACP n C80ACP → 3 Oxodecanoyl acyl carrier protein + acyl carrier protein + CO2_CO2  (apicoplast)
   Genes: (PFB0505c) or (PFF1275c)

17. 3-oxoacyl-[acyl-carrier-protein]_reductase (3OAR100_ap), EC 1.1.1.100
   3 Oxodecanoyl acyl carrier protein + H_H + Nicotinamide adenine dinucleotide phosphate reduced ⇌ R 3 Hydroxydecanoyl acyl carrier protein + NADP+  (apicoplast)
   Genes: PFI1125c

18. 3-Hydroxydecanoyl-[acyl-carrier-protein]_dehydratase (3HAD100_ap), EC 4.2.1.60
   R 3 Hydroxydecanoyl acyl carrier protein → H2O_H2O + trans Dec 2 enoyl acyl carrier protein  (apicoplast)
   Genes: PF13_0128

19. enoyl-[acyl-carrier-protein] reductase (NADH) (EAR100x_ap), EC 1.3.1.9
   H_H + Nicotinamide adenine dinucleotide reduced + trans Dec 2 enoyl acyl carrier protein → Decanoyl ACP n C100ACP + NAD+  (apicoplast)
   Genes: PFF0730c

20. beta-ketoacyl-acyl-carrier-protein synthase I (3OAS120_ap), EC 2.3.1.41
   Decanoyl ACP n C100ACP + H_H + Malonyl acyl carrier protein → 3 Oxododecanoyl acyl carrier protein + acyl carrier protein + CO2_CO2  (apicoplast)
   Genes: (PFB0505c) or (PFF1275c)

21. 3-oxoacyl-[acyl-carrier-protein]_reductase (3OAR120_ap), EC 1.1.1.100
   3 Oxododecanoyl acyl carrier protein + H_H + Nicotinamide adenine dinucleotide phosphate reduced ⇌ R 3 Hydroxydodecanoyl acyl carrier protein + NADP+  (apicoplast)
   Genes: PFI1125c

22. 3-Hydroxypalmitoyl-[acyl-carrier-protein]_dehydratase (3HAD120_ap), EC 4.2.1.61
   R 3 Hydroxydodecanoyl acyl carrier protein → H2O_H2O + trans Dodec 2 enoyl acyl carrier protein  (apicoplast)
   Genes: PF13_0128

23. enoyl-[acyl-carrier-protein] reductase (NADH) (EAR120x_ap), EC 1.3.1.9
   H_H + Nicotinamide adenine dinucleotide reduced + trans Dodec 2 enoyl acyl carrier protein → Dodecanoyl ACP n C120ACP + NAD+  (apicoplast)
   Genes: PFF0730c

24. beta-ketoacyl-acyl-carrier-protein synthase I (3OAS140_ap), EC 2.3.1.41
   Dodecanoyl ACP n C120ACP + H_H + Malonyl acyl carrier protein → 3 Oxotetradecanoyl acyl carrier protein + acyl carrier protein + CO2_CO2  (apicoplast)
   Genes: (PFB0505c) or (PFF1275c)

25. 3-oxoacyl-[acyl-carrier-protein]_reductase (3OAR140_ap), EC 1.1.1.100
   3 Oxotetradecanoyl acyl carrier protein + H_H + Nicotinamide adenine dinucleotide phosphate reduced ⇌ R 3 Hydroxytetradecanoyl acyl carrier protein + NADP+  (apicoplast)
   Genes: PFI1125c

26. 3-Hydroxypalmitoyl-[acyl-carrier-protein]_dehydratase (3HAD140_ap), EC 4.2.1.61
   R 3 Hydroxytetradecanoyl acyl carrier protein → H2O_H2O + trans Tetradec 2 enoyl acyl carrier protein  (apicoplast)
   Genes: PF13_0128

27. enoyl-[acyl-carrier-protein] reductase (NADH) (EAR140x_ap), EC 1.3.1.9
   H_H + Nicotinamide adenine dinucleotide reduced + trans Tetradec 2 enoyl acyl carrier protein → Myristoyl ACP n C140ACP + NAD+  (apicoplast)
   Genes: PFF0730c

28. beta-ketoacyl-acyl-carrier-protein synthase I (3OAS160_ap), EC 2.3.1.41
   H_H + Malonyl acyl carrier protein + Myristoyl ACP n C140ACP → 3 Oxohexadecanoyl acyl carrier protein + acyl carrier protein + CO2_CO2  (apicoplast)
   Genes: (PFB0505c) or (PFF1275c)

29. 3-oxoacyl-[acyl-carrier-protein]_reductase (3OAR160_ap), EC 1.1.1.100
   3 Oxohexadecanoyl acyl carrier protein + H_H + Nicotinamide adenine dinucleotide phosphate reduced ⇌ R 3 hydroxypalmitoyl acyl carrier protein + NADP+  (apicoplast)
   Genes: PFI1125c

30. 3-Hydroxypalmitoyl-[acyl-carrier-protein]_dehydratase (3HAD160_ap), EC 4.2.1.61
   R 3 hydroxypalmitoyl acyl carrier protein → H2O_H2O + trans Hexadec 2 enoyl acyl carrier protein  (apicoplast)
   Genes: PF13_0128

31. enoyl-[acyl-carrier-protein] reductase (NADH) (EAR160x_ap), EC 1.3.1.9
   H_H + Nicotinamide adenine dinucleotide reduced + trans Hexadec 2 enoyl acyl carrier protein → NAD+ + Palmitoyl ACP n C160ACP  (apicoplast)
   Genes: PFF0730c

32. beta-ketoacyl-acyl-carrier-protein synthase I (3OAS180_ap), EC 2.3.1.41
   H_H + Malonyl acyl carrier protein + Palmitoyl ACP n C160ACP → 3 Oxooctadecanoyl acyl carrier protein + acyl carrier protein + CO2_CO2  (apicoplast)
   Genes: (PFB0505c) or (PFF1275c)

33. 3-oxoacyl-[acyl-carrier-protein]_reductase (3OAR180_ap), EC 1.1.1.100
   3 Oxooctadecanoyl acyl carrier protein + H_H + Nicotinamide adenine dinucleotide phosphate reduced ⇌ R 3 Hydroxyoctadecanoyl acyl carrier protein + NADP+  (apicoplast)
   Genes: PFI1125c

34. 3-Hydroxypalmitoyl-[acyl-carrier-protein]_dehydratase (3HAD180_ap), EC 4.2.1.61
   R 3 Hydroxyoctadecanoyl acyl carrier protein → H2O_H2O + trans octadec 2 enoyl acyl carrier protein  (apicoplast)
   Genes: PF13_0128

35. enoyl-[acyl-carrier-protein] reductase (NADH) (EAR180x_ap), EC 1.3.1.9
   H_H + Nicotinamide adenine dinucleotide reduced + trans octadec 2 enoyl acyl carrier protein → NAD+ + Octadecanoyl ACP n C180ACP  (apicoplast)
   Genes: PFF0730c

36. 1-acylglycerol-3-phosphate_O-acyltransferase (AGPAT180_ap), EC 2.3.1.51
   1 octadecanoyl sn glycerol 3 phosphate + Octadecanoyl ACP n C180ACP → acyl carrier protein + 1 2 dioctadecanoyl sn glycerol 3 phosphate  (apicoplast)
   Genes: PF14_0421

37. glycerol-3-phosphate_O-acyltransferase (G3PAT180_ap), EC 2.3.1.15
   Glycerol 3 phosphate + Octadecanoyl ACP n C180ACP → 1 octadecanoyl sn glycerol 3 phosphate + acyl carrier protein  (apicoplast)
   Genes: (PF13_0100) or (PFL0620c)

38. 1-acylglycerol-3-phosphate_O-acyltransferase (AGPAT160_ap), EC 2.3.1.51
   1 hexadecanoyl sn glycerol 3 phosphate + Palmitoyl ACP n C160ACP → acyl carrier protein + 1 2 dihexadecanoyl sn glycerol 3 phosphate  (apicoplast)
   Genes: PF14_0421

39. glycerol-3-phosphate_O-acyltransferase (G3PAT160_ap), EC 2.3.1.15
   Glycerol 3 phosphate + Palmitoyl ACP n C160ACP → 1 hexadecanoyl sn glycerol 3 phosphate + acyl carrier protein  (apicoplast)
   Genes: (PF13_0100) or (PFL0620c)

40. 1-acylglycerol-3-phosphate_O-acyltransferase (AGPAT140_ap), EC 2.3.1.51
   1 tetradecanoyl sn glycerol 3 phosphate + Myristoyl ACP n C140ACP → acyl carrier protein + 1 2 ditetradecanoyl sn glycerol 3 phosphate  (apicoplast)
   Genes: PF14_0421

41. glycerol-3-phosphate_O-acyltransferase (G3PAT140_ap), EC 2.3.1.15
   Glycerol 3 phosphate + Myristoyl ACP n C140ACP → 1 tetradecanoyl sn glycerol 3 phosphate + acyl carrier protein  (apicoplast)
   Genes: (PF13_0100) or (PFL0620c)

42. 3-Hydroxydecanoyl-[acyl-carrier-protein]_dehydratase (T2DECAI_ap), EC 4.2.1.60
   trans Dec 2 enoyl acyl carrier protein ⇌ cis dec 3 enoyl acyl carrier protein n C101  (apicoplast)
   Genes: PF13_0128

43. beta-ketoacyl-acyl-carrier-protein synthase I (3OAS121_ap), EC 2.3.1.41
   cis dec 3 enoyl acyl carrier protein n C101 + H_H + Malonyl acyl carrier protein → 3 oxo cis dodec 5 enoyl acyl carrier protein + acyl carrier protein + CO2_CO2  (apicoplast)
   Genes: (PFB0505c) or (PFF1275c)

44. 3-oxoacyl-[acyl-carrier-protein]_reductase (3OAR121_ap), EC 1.1.1.100
   3 oxo cis dodec 5 enoyl acyl carrier protein + H_H + Nicotinamide adenine dinucleotide phosphate reduced → R 3 hydroxy cis dodec 5 enoyl acyl carrier protein + NADP+  (apicoplast)
   Genes: PFI1125c

45. 3-Hydroxypalmitoyl-[acyl-carrier-protein]_dehydratase (3HAD121_ap), EC 4.2.1.61
   R 3 hydroxy cis dodec 5 enoyl acyl carrier protein → H2O_H2O + trans 3 cis 5 dodecenoyl acyl carrier protein  (apicoplast)
   Genes: PF13_0128

46. enoyl-[acyl-carrier-protein] reductase (NADH) (EAR121x_ap), EC 1.3.1.9
   H_H + Nicotinamide adenine dinucleotide reduced + trans 3 cis 5 dodecenoyl acyl carrier protein → cis dodec 5 enoyl acyl carrier protein n C121 + NAD+  (apicoplast)
   Genes: PFF0730c

47. beta-ketoacyl-acyl-carrier-protein synthase I (3OAS141_ap), EC 2.3.1.41
   cis dodec 5 enoyl acyl carrier protein n C121 + H_H + Malonyl acyl carrier protein → 3 oxo cis myristol 7 eoyl acyl carrier protein + acyl carrier protein + CO2_CO2  (apicoplast)
   Genes: (PFB0505c) or (PFF1275c)

48. 3-oxoacyl-[acyl-carrier-protein]_reductase (3OAR141_ap), EC 1.1.1.100
   3 oxo cis myristol 7 eoyl acyl carrier protein + H_H + Nicotinamide adenine dinucleotide phosphate reduced → R 3 hydroxy cis myristol 7 eoyl acyl carrier protein + NADP+  (apicoplast)
   Genes: PFI1125c

49. 3-Hydroxypalmitoyl-[acyl-carrier-protein]_dehydratase (3HAD141_ap), EC 4.2.1.61
   R 3 hydroxy cis myristol 7 eoyl acyl carrier protein → H2O_H2O + trans 3 cis 7 myristoleoyl acyl carrier protein  (apicoplast)
   Genes: PF13_0128

50. enoyl-[acyl-carrier-protein] reductase (NADH) (EAR141x_ap), EC 1.3.1.9
   H_H + Nicotinamide adenine dinucleotide reduced + trans 3 cis 7 myristoleoyl acyl carrier protein → NAD+ + cis tetradec 7 enoyl acyl carrier protein n C141  (apicoplast)
   Genes: PFF0730c

51. beta-ketoacyl-acyl-carrier-protein synthase I (3OAS161_ap), EC 2.3.1.41
   H_H + Malonyl acyl carrier protein + cis tetradec 7 enoyl acyl carrier protein n C141 → 3 oxo cis palm 9 eoyl acyl carrier protein + acyl carrier protein + CO2_CO2  (apicoplast)
   Genes: (PFB0505c) or (PFF1275c)

52. 3-oxoacyl-[acyl-carrier-protein]_reductase (3OAR161_ap), EC 1.1.1.100
   3 oxo cis palm 9 eoyl acyl carrier protein + H_H + Nicotinamide adenine dinucleotide phosphate reduced → R 3 hydroxy cis palm 9 eoyl acyl carrier protein + NADP+  (apicoplast)
   Genes: PFI1125c

53. 3-Hydroxypalmitoyl-[acyl-carrier-protein]_dehydratase (3HAD161_ap), EC 4.2.1.61
   R 3 hydroxy cis palm 9 eoyl acyl carrier protein → H2O_H2O + trans 3 cis 9 palmitoleoyl acyl carrier protein  (apicoplast)
   Genes: PF13_0128

54. enoyl-[acyl-carrier-protein] reductase (NADH) (EAR161x_ap), EC 1.3.1.9
   H_H + Nicotinamide adenine dinucleotide reduced + trans 3 cis 9 palmitoleoyl acyl carrier protein → cis hexadec 9 enoyl acyl carrier protein n C161 + NAD+  (apicoplast)
   Genes: PFF0730c

55. beta-ketoacyl-acyl-carrier-protein synthase I (3OAS181_ap), EC 2.3.1.41
   H_H + cis hexadec 9 enoyl acyl carrier protein n C161 + Malonyl acyl carrier protein → 3 oxo cis vacc 11 enoyl acyl carrier protein + acyl carrier protein + CO2_CO2  (apicoplast)
   Genes: (PFB0505c) or (PFF1275c)

56. 3-oxoacyl-[acyl-carrier-protein]_reductase (3OAR181_ap), EC 1.1.1.100
   3 oxo cis vacc 11 enoyl acyl carrier protein + H_H + Nicotinamide adenine dinucleotide phosphate reduced → R 3 hydroxy cis vacc 11 enoyl acyl carrier protein + NADP+  (apicoplast)
   Genes: PFI1125c

57. 3-Hydroxypalmitoyl-[acyl-carrier-protein]_dehydratase (3HAD181_ap), EC 4.2.1.61
   R 3 hydroxy cis vacc 11 enoyl acyl carrier protein → H2O_H2O + trans 3 cis 11 vacceoyl acyl carrier protein  (apicoplast)
   Genes: PF13_0128

58. enoyl-[acyl-carrier-protein] reductase (NADH) (EAR181x_ap), EC 1.3.1.9
   H_H + Nicotinamide adenine dinucleotide reduced + trans 3 cis 11 vacceoyl acyl carrier protein → NAD+ + cis octadec 11 enoyl acyl carrier protein n C181  (apicoplast)
   Genes: PFF0730c

59. 1-acylglycerol-3-phosphate_O-acyltransferase (AGPAT181_ap), EC 2.3.1.51
   1 octadec 11 enoyl sn glycerol 3 phosphate + cis octadec 11 enoyl acyl carrier protein n C181 → acyl carrier protein + 1 2 dioctadec 11 enoyl sn glycerol 3 phosphate  (apicoplast)
   Genes: PF14_0421

60. glycerol-3-phosphate_O-acyltransferase (G3PAT181_ap), EC 2.3.1.15
   Glycerol 3 phosphate + cis octadec 11 enoyl acyl carrier protein n C181 → 1 octadec 11 enoyl sn glycerol 3 phosphate + acyl carrier protein  (apicoplast)
   Genes: (PF13_0100) or (PFL0620c)

61. 1-acylglycerol-3-phosphate_O-acyltransferase (AGPAT161_ap), EC 2.3.1.51
   1 hexadec 9 enoyl sn glycerol 3 phosphate + cis hexadec 9 enoyl acyl carrier protein n C161 → acyl carrier protein + 1 2 dihexadec 9 enoyl sn glycerol 3 phosphate  (apicoplast)
   Genes: PF14_0421

62. glycerol-3-phosphate_O-acyltransferase (G3PAT161_ap), EC 2.3.1.15
   Glycerol 3 phosphate + cis hexadec 9 enoyl acyl carrier protein n C161 → 1 hexadec 9 enoyl sn glycerol 3 phosphate + acyl carrier protein  (apicoplast)
   Genes: (PF13_0100) or (PFL0620c)

63. 1-acylglycerol-3-phosphate_O-acyltransferase (AGPAT141_ap), EC 2.3.1.51
   1 tetradec 7 enoyl sn glycerol 3 phosphate + cis tetradec 7 enoyl acyl carrier protein n C141 → acyl carrier protein + 1 2 ditetradec 7 enoyl sn glycerol 3 phosphate  (apicoplast)
   Genes: PF14_0421

64. glycerol-3-phosphate_O-acyltransferase (G3PAT141_ap), EC 2.3.1.15
   Glycerol 3 phosphate + cis tetradec 7 enoyl acyl carrier protein n C141 → 1 tetradec 7 enoyl sn glycerol 3 phosphate + acyl carrier protein  (apicoplast)
   Genes: (PF13_0100) or (PFL0620c)

65. beta-ketoacyl-acyl-carrier-protein synthase I (3OAS60_ap), EC 2.3.1.41
   Butyryl ACP n C40ACP + H_H + Malonyl acyl carrier protein → 3 Oxohexanoyl acyl carrier protein + acyl carrier protein + CO2_CO2  (apicoplast)
   Genes: (PFB0505c) or (PFF1275c)

66. 3-oxoacyl-[acyl-carrier-protein]_reductase (3OAR60_ap), EC 1.1.1.100
   3 Oxohexanoyl acyl carrier protein + H_H + Nicotinamide adenine dinucleotide phosphate reduced ⇌ R 3 Hydroxyhexanoyl acyl carrier protein + NADP+  (apicoplast)
   Genes: PFI1125c

67. Crotonoyl-[acyl-carrier-protein]_hydratase (3HAD60_ap), EC 4.2.1.58
   R 3 Hydroxyhexanoyl acyl carrier protein → H2O_H2O + trans Hex 2 enoyl acyl carrier protein  (apicoplast)
   Genes: PF13_0128

68. enoyl-[acyl-carrier-protein] reductase (NADH) (EAR60x_ap), EC 1.3.1.9
   H_H + Nicotinamide adenine dinucleotide reduced + trans Hex 2 enoyl acyl carrier protein → Hexanoyl ACP n C60ACP + NAD+  (apicoplast)
   Genes: PFF0730c

69. beta-ketoacyl-acyl-carrier-protein synthase I (3OAS80_ap), EC 2.3.1.41
   H_H + Hexanoyl ACP n C60ACP + Malonyl acyl carrier protein → 3 Oxooctanoyl acyl carrier protein + acyl carrier protein + CO2_CO2  (apicoplast)
   Genes: (PFB0505c) or (PFF1275c)

70. 3-oxoacyl-[acyl-carrier-protein]_reductase (3OAR80_ap), EC 1.1.1.100
   3 Oxooctanoyl acyl carrier protein + H_H + Nicotinamide adenine dinucleotide phosphate reduced ⇌ R 3 Hydroxyoctanoyl acyl carrier protein + NADP+  (apicoplast)
   Genes: PFI1125c

71. Crotonoyl-[acyl-carrier-protein]_hydratase (3HAD80_ap), EC 4.2.1.58
   R 3 Hydroxyoctanoyl acyl carrier protein → H2O_H2O + trans Oct 2 enoyl acyl carrier protein  (apicoplast)
   Genes: PF13_0128

72. enoyl-[acyl-carrier-protein] reductase (NADH) (EAR80x_ap), EC 1.3.1.9
   H_H + Nicotinamide adenine dinucleotide reduced + trans Oct 2 enoyl acyl carrier protein → NAD+ + Octanoyl ACP n C80ACP  (apicoplast)
   Genes: PFF0730c

73. beta-ketoacyl-acyl-carrier-protein synthase I (KAS14_ap), EC 2.3.1.41
   Acetyl ACP + H_H + Malonyl acyl carrier protein → acyl carrier protein + Acetoacetyl ACP + CO2_CO2  (apicoplast)
   Genes: (PFB0505c) or (PFF1275c)

74. 3-oxoacyl-[acyl-carrier-protein]_reductase (3OAR40_ap), EC 1.1.1.100
   Acetoacetyl ACP + H_H + Nicotinamide adenine dinucleotide phosphate reduced ⇌ 3R 3 Hydroxyacyl acyl carrier protein + NADP+  (apicoplast)
   Genes: PFI1125c

75. Crotonoyl-[acyl-carrier-protein]_hydratase (3HAD40_ap), EC 4.2.1.58
   3R 3 Hydroxyacyl acyl carrier protein → But 2 enoyl acyl carrier protein + H2O_H2O  (apicoplast)
   Genes: PF13_0128

76. enoyl-[acyl-carrier-protein] reductase (NADH) (EAR40x_ap), EC 1.3.1.9
   But 2 enoyl acyl carrier protein + H_H + Nicotinamide adenine dinucleotide reduced → Butyryl ACP n C40ACP + NAD+  (apicoplast)
   Genes: PFF0730c

77. beta-ketoacyl-acyl-carrier-protein synthase III (KAS15_ap), EC 2.3.1.180
   Acetyl CoA + H_H + Malonyl acyl carrier protein → Acetoacetyl ACP + CO2_CO2 + CoA  (apicoplast)
   Genes: PFB0505c

78. pyruvate_kinase (PYK_ap), EC 2.7.1.40
   ADP_C10H12N5O10P2 + H_H + Phosphoenolpyruvate_C3H2O6P → ATP_C10H12N5O13P3 + Pyruvate_C3H3O3  (apicoplast)
   Genes: PF10_0363

79. Acetyl-CoA_carboxylase (ACCOAC_ap), EC 6.4.1.2
   Acetyl CoA + ATP_C10H12N5O13P3 + Bicarbonate_CHO3 → ADP_C10H12N5O10P2 + H_H + Malonyl CoA + Phosphate_HO4P  (apicoplast)
   Genes: PF14_0664

80. fatty-acid_synthase (FAS100_ap), EC 2.3.1.85
   3 H_H + Malonyl CoA + 2 Nicotinamide adenine dinucleotide phosphate reduced + octanoate n C80 → CO2_CO2 + CoA + Decanoate n C100 + H2O_H2O + 2 NADP+  (apicoplast)
   Genes: (PFB0505c) or (PFI1125c)

81. Long-chain-fatty-acid-CoA_ligase (FACOAL100t2pp_ap), EC 6.2.1.3
   ATP_C10H12N5O13P3 + CoA + Decanoate n C100 → AMP_C10H12N5O7P + Decanoyl CoA n C100CoA + Diphosphate_HO7P2  (apicoplast)
   Genes: (MAL13P1_485) or (PF07_0129) or (PF14_0751) or (PF14_0761) or (PFB0685c) or (PFB0695c) or (PFC0050c) or (PFD0085c) or (PFE1250w) or (PFF0945c) or (PFL1880w) or (PFL2570w)

82. fatty-acid_synthase (FAS120_ap), EC 2.3.1.85
   Decanoate n C100 + 3 H_H + Malonyl CoA + 2 Nicotinamide adenine dinucleotide phosphate reduced → CO2_CO2 + CoA + Dodecanoate n C120 + H2O_H2O + 2 NADP+  (apicoplast)
   Genes: (PFB0505c) or (PFI1125c)

83. Long-chain-fatty-acid-CoA_ligase (FACOAL120t2pp_ap), EC 6.2.1.3
   ATP_C10H12N5O13P3 + CoA + Dodecanoate n C120 → AMP_C10H12N5O7P + Dodecanoyl CoA n C120CoA + Diphosphate_HO7P2  (apicoplast)
   Genes: (MAL13P1_485) or (PF07_0129) or (PF14_0751) or (PF14_0761) or (PFB0685c) or (PFB0695c) or (PFC0050c) or (PFD0085c) or (PFE1250w) or (PFF0945c) or (PFL1880w) or (PFL2570w)

84. fatty-acid_synthase (FAS140_ap), EC 2.3.1.85
   Dodecanoate n C120 + 3 H_H + Malonyl CoA + 2 Nicotinamide adenine dinucleotide phosphate reduced → CO2_CO2 + CoA + H2O_H2O + 2 NADP+ + tetradecanoate n C140  (apicoplast)
   Genes: (PFB0505c) or (PFI1125c)

85. Long-chain-fatty-acid-CoA_ligase (FACOAL140t2pp_ap), EC 6.2.1.3
   ATP_C10H12N5O13P3 + CoA + tetradecanoate n C140 → AMP_C10H12N5O7P + Diphosphate_HO7P2 + Tetradecanoyl CoA n C140CoA  (apicoplast)
   Genes: (MAL13P1_485) or (PF07_0129) or (PF14_0751) or (PF14_0761) or (PFB0685c) or (PFB0695c) or (PFC0050c) or (PFD0085c) or (PFE1250w) or (PFF0945c) or (PFL1880w) or (PFL2570w)

86. fatty-acid_synthase (FAS160_ap), EC 2.3.1.85
   3 H_H + Malonyl CoA + 2 Nicotinamide adenine dinucleotide phosphate reduced + tetradecanoate n C140 → CO2_CO2 + CoA + H2O_H2O + Hexadecanoate n C160 + 2 NADP+  (apicoplast)
   Genes: (PFB0505c) or (PFI1125c)

87. Long-chain-fatty-acid-CoA_ligase (FACOAL160t2pp_ap), EC 6.2.1.3
   ATP_C10H12N5O13P3 + CoA + Hexadecanoate n C160 → AMP_C10H12N5O7P + Palmitoyl CoA n C160CoA + Diphosphate_HO7P2  (apicoplast)
   Genes: (MAL13P1_485) or (PF07_0129) or (PF14_0751) or (PF14_0761) or (PFB0685c) or (PFB0695c) or (PFC0050c) or (PFD0085c) or (PFE1250w) or (PFF0945c) or (PFL1880w) or (PFL2570w)

88. fatty-acid_synthase (FAS180_ap), EC 2.3.1.85
   3 H_H + Hexadecanoate n C160 + Malonyl CoA + 2 Nicotinamide adenine dinucleotide phosphate reduced → CO2_CO2 + CoA + H2O_H2O + 2 NADP+ + octadecanoate n C180  (apicoplast)
   Genes: (PFB0505c) or (PFI1125c)

89. Long-chain-fatty-acid-CoA_ligase (FACOAL180t2pp_ap), EC 6.2.1.3
   ATP_C10H12N5O13P3 + CoA + octadecanoate n C180 → AMP_C10H12N5O7P + Diphosphate_HO7P2 + Stearoyl CoA n C180CoA  (apicoplast)
   Genes: (MAL13P1_485) or (PF07_0129) or (PF14_0751) or (PF14_0761) or (PFB0685c) or (PFB0695c) or (PFC0050c) or (PFD0085c) or (PFE1250w) or (PFF0945c) or (PFL1880w) or (PFL2570w)

90. fatty-acid_synthase (FAS240_L_ap), EC 2.3.1.85
   9 H_H + 3 Malonyl CoA + 6 Nicotinamide adenine dinucleotide phosphate reduced + octadecanoate n C180 → 3 CO2_CO2 + 3 CoA + 3 H2O_H2O + 6 NADP+ + tetracosanoate n C240  (apicoplast)
   Genes: (PFB0505c) or (PFI1125c)

91. fatty-acid_synthase (FAS260_ap), EC 2.3.1.85
   3 H_H + Malonyl CoA + 2 Nicotinamide adenine dinucleotide phosphate reduced + tetracosanoate n C240 → CO2_CO2 + CoA + H2O_H2O + hexacosanoate n C260 + 2 NADP+  (apicoplast)
   Genes: (PFB0505c) or (PFI1125c)

92. fatty-acid_synthase (FAS80_L_ap), EC 2.3.1.85
   Acetyl CoA + 8 H_H + 3 Malonyl CoA + 6 Nicotinamide adenine dinucleotide phosphate reduced → 3 CO2_CO2 + 4 CoA + 2 H2O_H2O + 6 NADP+ + octanoate n C80  (apicoplast)
   Genes: (PFB0505c) or (PFI1125c)

93. Long-chain-fatty-acid-CoA_ligase (FACOAL80t2pp_ap), EC 6.2.1.3
   ATP_C10H12N5O13P3 + CoA + octanoate n C80 → AMP_C10H12N5O7P + Octanoyl CoA n C80CoA + Diphosphate_HO7P2  (apicoplast)
   Genes: (MAL13P1_485) or (PF07_0129) or (PF14_0751) or (PF14_0761) or (PFB0685c) or (PFB0695c) or (PFC0050c) or (PFD0085c) or (PFE1250w) or (PFF0945c) or (PFL1880w) or (PFL2570w)

94. Long-chain-fatty-acid-CoA_ligase (FACOAL141t2pp_ap), EC 6.2.1.3
   ATP_C10H12N5O13P3 + CoA + tetradecenoate n C141 → AMP_C10H12N5O7P + Diphosphate_HO7P2 + Tetradecenoyl CoA n C141CoA  (apicoplast)
   Genes: (MAL13P1_485) or (PF07_0129) or (PF14_0751) or (PF14_0761) or (PFB0685c) or (PFB0695c) or (PFC0050c) or (PFD0085c) or (PFE1250w) or (PFF0945c) or (PFL1880w) or (PFL2570w)

95. Long-chain-fatty-acid-CoA_ligase (FACOAL161t2pp_ap), EC 6.2.1.3
   ATP_C10H12N5O13P3 + CoA + Hexadecenoate n C161 → AMP_C10H12N5O7P + Hexadecenoyl CoA n C161CoA + Diphosphate_HO7P2  (apicoplast)
   Genes: (MAL13P1_485) or (PF07_0129) or (PF14_0751) or (PF14_0761) or (PFB0685c) or (PFB0695c) or (PFC0050c) or (PFD0085c) or (PFE1250w) or (PFF0945c) or (PFL1880w) or (PFL2570w)

96. Long-chain-fatty-acid-CoA_ligase (FACOAL181t2pp_ap), EC 6.2.1.3
   ATP_C10H12N5O13P3 + CoA + octadecenoate n C181 → AMP_C10H12N5O7P + Octadecenoyl CoA n C181CoA + Diphosphate_HO7P2  (apicoplast)
   Genes: (MAL13P1_485) or (PF07_0129) or (PF14_0751) or (PF14_0761) or (PFB0685c) or (PFB0695c) or (PFC0050c) or (PFD0085c) or (PFE1250w) or (PFF0945c) or (PFL1880w) or (PFL2570w)

97. Long-chain-fatty-acid-CoA_ligase (FACOAL60t2pp_ap), EC 6.2.1.3
   ATP_C10H12N5O13P3 + CoA + Hexanoate n C60 → AMP_C10H12N5O7P + Hexanoyl CoA n C60CoA + Diphosphate_HO7P2  (apicoplast)
   Genes: (MAL13P1_485) or (PF07_0129) or (PF14_0751) or (PF14_0761) or (PFB0685c) or (PFB0695c) or (PFC0050c) or (PFD0085c) or (PFE1250w) or (PFF0945c) or (PFL1880w) or (PFL2570w)

98. PDH_ap, EC 1.2.4.1, 2.3.1.12, 1.8.1.4
   CoA + NAD+ + Pyruvate_C3H3O3 → Acetyl CoA + CO2_CO2 + Nicotinamide adenine dinucleotide reduced  (apicoplast)
   Genes: ((PF11_0256) or (PF14_0441)) and (PF10_0407) and (PFC0170c) and ((PF08_0066) or (PFL1550w))

Genes: PFL0780w, PF11_0157, PF10_0363, PF11_0256, PF14_0441, PF10_0407, PFC0170c, PF08_0066, PFL1550w, PFI1125c, PFB0505c, PFF1275c, PF14_0664, PF14_0421, PFF0730c, MAL13P1_485, PF07_0129, PF14_0751, PF14_0761, PFB0685c, PFB0695c, PFC0050c, PFD0085c, PFE1250w, PFF0945c, PFL1880w, PFL2570w, PF13_0100, PFL0620c, PF13_0066, PF13_0128, PF14_0484, PF11_0410